Causal activity model. Organism: Mus musculus.

1. activity of Nek5 [PMID 31304658]
   is causally upstream of or within cell cycle checkpoint signaling [PMID 31304658]

2. activity of Nek5 [PMID 31304658]
   is causally upstream of or within step 3 (regulation of cell cycle) [PMID 31304658]

3. regulation of cell cycle
   happens during: oocyte maturation [PMID 31304658]
   occurs in: cytoplasm [PMID 31304658]; oocyte [PMID 31304658]; germinal vesicle [PMID 31304658]

4. activity of Nek5 [PMID 31304658]
   is causally upstream of or within in utero embryonic development [PMID 31304658]

5. activity of Nek5 [PMID 31304658]
   is causally upstream of or within step 6 (protein phosphorylation) [PMID 31304658]

6. protein phosphorylation
   occurs in: oocyte [PMID 31304658]

7. activity of Nek5 [PMID 31304658]
   is causally upstream of or within step 8 (vesicle organization) [PMID 31304658]

8. vesicle organization
   occurs in: germinal vesicle [PMID 31304658]

9. activity of Nek5 [PMID 31304658]
   is causally upstream of or within meiotic cell cycle [PMID 31304658]

10. activity of Wee2 [PMID 31304658]
   is causally upstream of or within meiotic cell cycle [PMID 31304658]

Gene products: Nek5, Wee2

Model: Nek5, Wee2 mouse PMID:31304658